NADH dehydrogenase [ubiquinone] iron-sulfur protein 7, mitochondrial (gene NDUFS7, UniProt P42026, BMDBP00097)

Organism: Bos taurus
Type: enzyme
EC: 7.1.1.2
General function: Energy production and conversion
Specific function: Core subunit of the mitochondrial membrane respiratory chain NADH dehydrogenase (Complex I) that is believed to belong to the minimal assembly required for catalysis. Complex I functions in the transfer of electrons from NADH to the respiratory chain. The immediate electron acceptor for the enzyme is believed to be ubiquinone.

Associated metabolites
Iron; NAD; Ubiquinol; QH2; NADH; Ubiquinone; Quinone; Ubiquinol-6